Pathway figure: Predicted pathways by the Ingenuity Pathway Analysis software (IPA) according to microarrays results in peripheral blood mononuclear cells (PBMCs)
Paper: Grape Resveratrol Increases Serum Adiponectin and Downregulates Inflammatory Genes in Peripheral Blood Mononuclear Cells: A Triple-Blind, Placebo-Controlled, One-Year Clinical Trial in Patients with Stable Coronary Artery Disease. João Tomé-Carneiro, et al. Cardiovasc Drugs Ther. 2013 Feb;27(1):37-48. PMC3555235, Fig. 4
Automatic matches of the figure's words to Homo sapiens gene names (unchecked): CXCL6, GAST, CX3CL1, SHH, PGF, IL17C, WNT10A, MIA, COL18A1, TRH, CCL22, IL3, NPPA, IL13, CLCF1, VPREB1, CD7, PSEN1, PTPRN, DRD2, HPSE, GRIN2D, NOTCH4, CD36, CDH22, APP, BDKRB2, CD14, GBP2, TMOD2, DBT, MAPK14, CAMK2D, BIRC2, BID, NFKBIA, GFAP, BAX, XIAP, CYBB, HSPB1, ATF2, CREBBP, GSC, KLF2, NR3C1, XRCC6, MEOX1, GLI1, STAT1, ELK1, MDM2, ZFP36, MAFA, CRYAA, RNF7, HMGA1, ERCC4, NOP14, FOXF1, SENP2, EVX1, NFATC1, DNMT1, VSX1, RARA

Caption: Predicted pathways by the Ingenuity Pathway Analysis software (IPA) according to microarrays results in peripheral blood mononuclear cells (PBMCs). Green and red colors designate down- and upregulation of gene expression, respectively. Transcription factors involved in the predicted pathway are listed in Table . Expression changes in extracellular-space genes and their functions are listed in Supplementary Tables and , respectively
